Organism: Mycobacterium bovis (strain BCG / Tokyo 172 / ATCC 35737 / TMC 1019)

Member: Phosphatidylglycerol--prolipoprotein diacylglyceryl transferase, gene lgt (JTY_1627), UniProt C1ANN6, EC 2.5.1.145
  L-cysteinyl-[prolipoprotein] + a 1,2-diacyl-sn-glycero-3-phospho-(1'-sn-glycerol) = an S-1,2-diacyl-sn-glyceryl-L-cysteinyl-[prolipoprotein] + sn-glycerol 1-phosphate + H(+) [RHEA:56712]
  Location: Cell membrane; Multi-pass membrane protein
  Evidence for the pathway: by sequence model

Pathway: lipoprotein biosynthesis (diacylglyceryl transfer) (protein modification) in Mycobacterium bovis (strain BCG / Tokyo 172 / ATCC 35737 / TMC 1019).
